3-O-tert-butoxycarbonylspectaline
Rattus norvegicus, Comparative Toxicogenomics Database, MeSH C529173

Interactions in context:
- 3-O-tert-butoxycarbonylspectaline binds to and results in decreased activity of ACHE protein (PMID 18096154)
